Curated chemical-gene interactions, Comparative Toxicogenomics Database
Organism: Salmo salar

Effects on cell and tissue processes:
- [Dichlorodiphenyl Dichloroethylene affects regulation of cellular amino acid metabolic process] which results in increased abundance of the compound, in Hepatocytes, Cells, Cultured (PMID 29148584)

Compound: isobutyryl-1-carnitine (MeSH C020381)
